Organism: Homo sapiens
Source: Phospho.ELM

Substrates and sites (1):
- NFKB2 (nuclear factor kappa B subunit 2): S866; S870

Kinase or kinase group: MAP3K14 (mitogen-activated protein kinase kinase kinase 14)
